4-phenylphenol
Oryctolagus cuniculus, Comparative Toxicogenomics Database, MeSH C019046

Interactions in context:
- UGT1A7 protein results in increased glucuronidation of 4-phenylphenol (PMID 9264550)
